Curated chemical-gene interactions, Comparative Toxicogenomics Database (part 6 of 21)
Organism: Homo sapiens

- [[sodium arsenite results in increased abundance of Arsenic] co-treated with [manganese chloride results in increased abundance of the compound]] results in decreased expression of EBF4 mRNA (PMID 39836092)
- [manganese chloride results in increased abundance of the compound] which results in increased expression of ECHDC1 mRNA (PMID 39836092)
- [manganese chloride results in increased abundance of the compound] which results in increased expression of ECSIT mRNA (PMID 39836092)
- [manganese chloride results in increased abundance of the compound] which results in decreased expression of EDEM2 mRNA (PMID 39836092)
- [manganese chloride results in increased abundance of the compound] which results in decreased expression of EDRF1 mRNA (PMID 39836092)
- [[sodium arsenite results in increased abundance of Arsenic] co-treated with [manganese chloride results in increased abundance of the compound]] results in decreased expression of EEIG2 mRNA (PMID 39836092)
- [[sodium arsenite results in increased abundance of Arsenic] co-treated with [manganese chloride results in increased abundance of the compound]] results in increased expression of EFCAB11 mRNA (PMID 39836092)
- [[sodium arsenite results in increased abundance of Arsenic] co-treated with [manganese chloride results in increased abundance of the compound]] results in decreased expression of EFHC1 mRNA (PMID 39836092)
- [[sodium arsenite results in increased abundance of Arsenic] co-treated with [manganese chloride results in increased abundance of the compound]] results in decreased expression of EFHD1 mRNA (PMID 39836092)
- [manganese chloride results in increased abundance of the compound] which results in decreased expression of EGR1 mRNA (PMID 39836092)
- [[sodium arsenite results in increased abundance of Arsenic] co-treated with [manganese chloride results in increased abundance of the compound]] results in decreased expression of EGR1 mRNA (PMID 39836092)
- [manganese chloride results in increased abundance of the compound] which results in increased expression of EHMT2 mRNA (PMID 39836092)
- [manganese chloride results in increased abundance of the compound] which results in increased expression of EIF1AD mRNA (PMID 39836092)
- [[sodium arsenite results in increased abundance of Arsenic] co-treated with [manganese chloride results in increased abundance of the compound]] results in increased expression of EIF2A mRNA (PMID 39836092)
- [manganese chloride results in increased abundance of the compound] which results in decreased expression of EIF2B2 mRNA (PMID 39836092)
- [[sodium arsenite results in increased abundance of Arsenic] co-treated with [manganese chloride results in increased abundance of the compound]] results in decreased expression of EIF2B2 mRNA (PMID 39836092)
- [manganese chloride results in increased abundance of the compound] which results in increased expression of EIF2B4 mRNA (PMID 39836092)
- [manganese chloride results in increased abundance of the compound] which results in decreased expression of EIF3B mRNA (PMID 39836092)
- [manganese chloride results in increased abundance of the compound] which results in decreased expression of EIF3L mRNA (PMID 39836092)
- [[sodium arsenite results in increased abundance of Arsenic] co-treated with [manganese chloride results in increased abundance of the compound]] results in increased expression of EIF3M mRNA (PMID 39836092)
- [manganese chloride results in increased abundance of the compound] which results in increased expression of EIF4ENIF1 mRNA (PMID 39836092)
- [manganese chloride results in increased abundance of the compound] which results in increased expression of EIF5A2 mRNA (PMID 39836092)
- [[sodium arsenite results in increased abundance of Arsenic] co-treated with [manganese chloride results in increased abundance of the compound]] results in decreased expression of ELF2 mRNA (PMID 39836092)
- [[sodium arsenite results in increased abundance of Arsenic] co-treated with [manganese chloride results in increased abundance of the compound]] results in decreased expression of ELFN2 mRNA (PMID 39836092)
- [[sodium arsenite results in increased abundance of Arsenic] co-treated with [manganese chloride results in increased abundance of the compound]] results in increased expression of ELK3 mRNA (PMID 39836092)
- [manganese chloride results in increased abundance of the compound] which results in increased expression of ELMO2 mRNA (PMID 39836092)
- [manganese chloride results in increased abundance of the compound] which results in increased expression of ELOA mRNA (PMID 39836092)
- [[sodium arsenite results in increased abundance of Arsenic] co-treated with [manganese chloride results in increased abundance of the compound]] results in increased expression of ELOA mRNA (PMID 39836092)
- [[sodium arsenite results in increased abundance of Arsenic] co-treated with [manganese chloride results in increased abundance of the compound]] results in increased expression of ELOC mRNA (PMID 39836092)
- [manganese chloride results in increased abundance of the compound] which results in increased expression of ELP1 mRNA (PMID 39836092)
- [[sodium arsenite results in increased abundance of Arsenic] co-treated with [manganese chloride results in increased abundance of the compound]] results in increased expression of ELP1 mRNA (PMID 39836092)
- [[sodium arsenite results in increased abundance of Arsenic] co-treated with [manganese chloride results in increased abundance of the compound]] results in increased expression of EMC3 mRNA (PMID 39836092)
- [manganese chloride results in increased abundance of the compound] which results in increased expression of EMC6 mRNA (PMID 39836092)
- [manganese chloride results in increased abundance of the compound] which results in decreased expression of EME2 mRNA (PMID 39836092)
- [manganese chloride results in increased abundance of the compound] which results in increased expression of EMP1 mRNA (PMID 39836092)
- [[sodium arsenite results in increased abundance of Arsenic] co-treated with [manganese chloride results in increased abundance of the compound]] results in decreased expression of EMP2 mRNA (PMID 39836092)
- [manganese chloride results in increased abundance of the compound] which results in increased expression of ENO1 mRNA (PMID 39836092)
- [[sodium arsenite results in increased abundance of Arsenic] co-treated with [manganese chloride results in increased abundance of the compound]] results in increased expression of ENO1 mRNA (PMID 39836092)
- [manganese chloride results in increased abundance of the compound] which results in increased expression of ENOPH1 mRNA (PMID 39836092)
- [[sodium arsenite results in increased abundance of Arsenic] co-treated with [manganese chloride results in increased abundance of the compound]] results in increased expression of ENOPH1 mRNA (PMID 39836092)
- [[sodium arsenite results in increased abundance of Arsenic] co-treated with [manganese chloride results in increased abundance of the compound]] results in decreased expression of ENPP1 mRNA (PMID 39836092)
- [manganese chloride results in increased abundance of the compound] which results in increased expression of ENPP4 mRNA (PMID 39836092)
- [[sodium arsenite results in increased abundance of Arsenic] co-treated with [manganese chloride results in increased abundance of the compound]] results in increased expression of ENPP4 mRNA (PMID 39836092)
- [manganese chloride results in increased abundance of the compound] which results in increased expression of EPB41 mRNA (PMID 39836092)
- [manganese chloride results in increased abundance of the compound] which results in increased expression of EPB41L4B mRNA (PMID 39836092)
- [[sodium arsenite results in increased abundance of Arsenic] co-treated with [manganese chloride results in increased abundance of the compound]] results in decreased expression of EPHA4 mRNA (PMID 39836092)
- [[sodium arsenite results in increased abundance of Arsenic] co-treated with [manganese chloride results in increased abundance of the compound]] results in increased expression of EPHB4 mRNA (PMID 39836092)
- [manganese chloride results in increased abundance of the compound] which results in decreased expression of EPS8 mRNA (PMID 39836092)
- [[sodium arsenite results in increased abundance of Arsenic] co-treated with [manganese chloride results in increased abundance of the compound]] results in decreased expression of ERBB3 mRNA (PMID 39836092)
- [manganese chloride results in increased abundance of the compound] which results in decreased expression of ERC1 mRNA (PMID 39836092)
- [[sodium arsenite results in increased abundance of Arsenic] co-treated with [manganese chloride results in increased abundance of the compound]] results in decreased expression of ERC1 mRNA (PMID 39836092)
- [manganese chloride results in increased abundance of the compound] which results in increased expression of ERCC4 mRNA (PMID 39836092)
- [[sodium arsenite results in increased abundance of Arsenic] co-treated with [manganese chloride results in increased abundance of the compound]] results in increased expression of ERCC4 mRNA (PMID 39836092)
- [[sodium arsenite results in increased abundance of Arsenic] co-treated with [manganese chloride results in increased abundance of the compound]] results in decreased expression of ERCC5 mRNA (PMID 39836092)
- [[sodium arsenite results in increased abundance of Arsenic] co-treated with [manganese chloride results in increased abundance of the compound]] results in decreased expression of ERCC6L2 mRNA (PMID 39836092)
- [manganese chloride results in increased abundance of the compound] which results in decreased expression of ERFE mRNA (PMID 39836092)
- [[sodium arsenite results in increased abundance of Arsenic] co-treated with [manganese chloride results in increased abundance of the compound]] results in decreased expression of ERFE mRNA (PMID 39836092)
- [manganese chloride results in increased abundance of the compound] which results in decreased expression of ERI1 mRNA (PMID 39836092)
- [[sodium arsenite results in increased abundance of Arsenic] co-treated with [manganese chloride results in increased abundance of the compound]] results in decreased expression of ERI1 mRNA (PMID 39836092)
- [manganese chloride results in increased abundance of the compound] which results in decreased expression of ERI2 mRNA (PMID 39836092)
- [[sodium arsenite results in increased abundance of Arsenic] co-treated with [manganese chloride results in increased abundance of the compound]] results in increased expression of ERO1B mRNA (PMID 39836092)
- [[sodium arsenite results in increased abundance of Arsenic] co-treated with [manganese chloride results in increased abundance of the compound]] results in increased expression of ERP44 mRNA (PMID 39836092)
- [manganese chloride results in increased abundance of the compound] which results in increased expression of ESCO1 mRNA (PMID 39836092)
- [manganese chloride results in increased abundance of the compound] which results in increased expression of ESF1 mRNA (PMID 39836092)
- [[sodium arsenite results in increased abundance of Arsenic] co-treated with [manganese chloride results in increased abundance of the compound]] results in increased expression of ESF1 mRNA (PMID 39836092)
- [manganese chloride results in increased abundance of the compound] which results in increased expression of ESM1 mRNA (PMID 39836092)
- [[sodium arsenite results in increased abundance of Arsenic] co-treated with [manganese chloride results in increased abundance of the compound]] results in increased expression of ESM1 mRNA (PMID 39836092)
- [manganese chloride results in increased abundance of the compound] which results in increased expression of ESS2 mRNA (PMID 39836092)
- [[sodium arsenite results in increased abundance of Arsenic] co-treated with [manganese chloride results in increased abundance of the compound]] results in increased expression of ESS2 mRNA (PMID 39836092)
- [[sodium arsenite results in increased abundance of Arsenic] co-treated with [manganese chloride results in increased abundance of the compound]] results in decreased expression of ESYT1 mRNA (PMID 39836092)
- [[sodium arsenite results in increased abundance of Arsenic] co-treated with [manganese chloride results in increased abundance of the compound]] results in decreased expression of ETAA1 mRNA (PMID 39836092)
- [[sodium arsenite results in increased abundance of Arsenic] co-treated with [manganese chloride results in increased abundance of the compound]] results in increased expression of ETF1 mRNA (PMID 39836092)
- [[sodium arsenite results in increased abundance of Arsenic] co-treated with [manganese chloride results in increased abundance of the compound]] results in decreased expression of ETHE1 mRNA (PMID 39836092)
- [[sodium arsenite results in increased abundance of Arsenic] co-treated with [manganese chloride results in increased abundance of the compound]] results in increased expression of ETS2 mRNA (PMID 39836092)
- [[sodium arsenite results in increased abundance of Arsenic] co-treated with [manganese chloride results in increased abundance of the compound]] results in increased expression of ETV3 mRNA (PMID 39836092)
- [manganese chloride results in increased abundance of the compound] which results in increased expression of ETV5 mRNA (PMID 39836092)
- [[sodium arsenite results in increased abundance of Arsenic] co-treated with [manganese chloride results in increased abundance of the compound]] results in increased expression of ETV5 mRNA (PMID 39836092)
- [[sodium arsenite results in increased abundance of Arsenic] co-treated with [manganese chloride results in increased abundance of the compound]] results in decreased expression of ETV6 mRNA (PMID 39836092)
- [manganese chloride results in increased abundance of the compound] which results in decreased expression of EVL mRNA (PMID 39836092)
- [[sodium arsenite results in increased abundance of Arsenic] co-treated with [manganese chloride results in increased abundance of the compound]] results in decreased expression of EVL mRNA (PMID 39836092)
- [[sodium arsenite results in increased abundance of Arsenic] co-treated with [manganese chloride results in increased abundance of the compound]] results in decreased expression of EXOC6B mRNA (PMID 39836092)
- [manganese chloride results in increased abundance of the compound] which results in increased expression of EXOC8 mRNA (PMID 39836092)
- [[sodium arsenite results in increased abundance of Arsenic] co-treated with [manganese chloride results in increased abundance of the compound]] results in increased expression of EXOC8 mRNA (PMID 39836092)
- [manganese chloride results in increased abundance of the compound] which results in increased expression of EXOSC10 mRNA (PMID 39836092)
- [[sodium arsenite results in increased abundance of Arsenic] co-treated with [manganese chloride results in increased abundance of the compound]] results in increased expression of EXOSC5 mRNA (PMID 39836092)
- [[sodium arsenite results in increased abundance of Arsenic] co-treated with [manganese chloride results in increased abundance of the compound]] results in increased expression of EXOSC6 mRNA (PMID 39836092)
- [manganese chloride results in increased abundance of the compound] which results in increased expression of EYA3 mRNA (PMID 39836092)
- [[sodium arsenite results in increased abundance of Arsenic] co-treated with [manganese chloride results in increased abundance of the compound]] results in increased expression of EYA3 mRNA (PMID 39836092)
- [[sodium arsenite results in increased abundance of Arsenic] co-treated with [manganese chloride results in increased abundance of the compound]] results in decreased expression of EZH1 mRNA (PMID 39836092)
- [[sodium arsenite results in increased abundance of Arsenic] co-treated with [manganese chloride results in increased abundance of the compound]] results in decreased expression of EZH2 mRNA (PMID 39836092)
- [[sodium arsenite results in increased abundance of Arsenic] co-treated with [manganese chloride results in increased abundance of the compound]] results in decreased expression of F11R mRNA (PMID 39836092)
- 1-Methyl-3-isobutylxanthine inhibits the reaction [F2 protein results in increased uptake of the compound] (PMID 2125206)
- Colforsin inhibits the reaction [F2 protein results in increased uptake of the compound] (PMID 2125206)
- F2 protein results in increased uptake of the compound (PMID 2125206)
- Nickel inhibits the reaction [F2 protein results in increased uptake of the compound] (PMID 2125206)
- Tetradecanoylphorbol Acetate inhibits the reaction [F2 protein results in increased uptake of the compound] (PMID 2125206)
- [[sodium arsenite results in increased abundance of Arsenic] co-treated with [manganese chloride results in increased abundance of the compound]] results in increased expression of F2RL2 mRNA (PMID 39836092)
- [manganese chloride results in increased abundance of the compound] which results in increased expression of FABP5 mRNA (PMID 39836092)
- [[sodium arsenite results in increased abundance of Arsenic] co-treated with [manganese chloride results in increased abundance of the compound]] results in decreased expression of FADS2 mRNA (PMID 39836092)
- [[sodium arsenite results in increased abundance of Arsenic] co-treated with [manganese chloride results in increased abundance of the compound]] results in increased expression of FADS3 mRNA (PMID 39836092)
- [[sodium arsenite results in increased abundance of Arsenic] co-treated with [manganese chloride results in increased abundance of the compound]] results in increased expression of FAH mRNA (PMID 39836092)
- [manganese chloride results in increased abundance of the compound] which results in increased expression of FAM110A mRNA (PMID 39836092)
- [[sodium arsenite results in increased abundance of Arsenic] co-treated with [manganese chloride results in increased abundance of the compound]] results in decreased expression of FAM111B mRNA (PMID 39836092)
- [[sodium arsenite results in increased abundance of Arsenic] co-treated with [manganese chloride results in increased abundance of the compound]] results in increased expression of FAM118A mRNA (PMID 39836092)
- [[sodium arsenite results in increased abundance of Arsenic] co-treated with [manganese chloride results in increased abundance of the compound]] results in decreased expression of FAM13B mRNA (PMID 39836092)
- [manganese chloride results in increased abundance of the compound] which results in decreased expression of FAM161B mRNA (PMID 39836092)
- [[sodium arsenite results in increased abundance of Arsenic] co-treated with [manganese chloride results in increased abundance of the compound]] results in decreased expression of FAM171A2 mRNA (PMID 39836092)
- [manganese chloride results in increased abundance of the compound] which results in increased expression of FAM174A mRNA (PMID 39836092)
- [[sodium arsenite results in increased abundance of Arsenic] co-treated with [manganese chloride results in increased abundance of the compound]] results in increased expression of FAM174A mRNA (PMID 39836092)
- [[sodium arsenite results in increased abundance of Arsenic] co-treated with [manganese chloride results in increased abundance of the compound]] results in increased expression of FAM174C mRNA (PMID 39836092)
- [[sodium arsenite results in increased abundance of Arsenic] co-treated with [manganese chloride results in increased abundance of the compound]] results in decreased expression of FAM185A mRNA (PMID 39836092)
- [[sodium arsenite results in increased abundance of Arsenic] co-treated with [manganese chloride results in increased abundance of the compound]] results in decreased expression of FAM200B mRNA (PMID 39836092)
- [manganese chloride results in increased abundance of the compound] which results in increased expression of FAM200C mRNA (PMID 39836092)
- [manganese chloride results in increased abundance of the compound] which results in increased expression of FAM204A mRNA (PMID 39836092)
- [[sodium arsenite results in increased abundance of Arsenic] co-treated with [manganese chloride results in increased abundance of the compound]] results in increased expression of FAM204A mRNA (PMID 39836092)
- [manganese chloride results in increased abundance of the compound] which results in increased expression of FAM210A mRNA (PMID 39836092)
- [[sodium arsenite results in increased abundance of Arsenic] co-treated with [manganese chloride results in increased abundance of the compound]] results in increased expression of FAM210A mRNA (PMID 39836092)
- [manganese chloride results in increased abundance of the compound] which results in increased expression of FAM216A mRNA (PMID 39836092)
- [[sodium arsenite results in increased abundance of Arsenic] co-treated with [manganese chloride results in increased abundance of the compound]] results in increased expression of FAM219A mRNA (PMID 39836092)
- [manganese chloride results in increased abundance of the compound] which results in decreased expression of FAM222B mRNA (PMID 39836092)
- [[sodium arsenite results in increased abundance of Arsenic] co-treated with [manganese chloride results in increased abundance of the compound]] results in increased expression of FAM229B mRNA (PMID 39836092)
- [manganese chloride results in increased abundance of the compound] which results in increased expression of FAM27E3 mRNA (PMID 39836092)
- [manganese chloride results in increased abundance of the compound] which results in increased expression of FAM72C mRNA (PMID 39836092)
- [[sodium arsenite results in increased abundance of Arsenic] co-treated with [manganese chloride results in increased abundance of the compound]] results in increased expression of FAM83G mRNA (PMID 39836092)
- [[sodium arsenite results in increased abundance of Arsenic] co-treated with [manganese chloride results in increased abundance of the compound]] results in increased expression of FAM98A mRNA (PMID 39836092)
- [[sodium arsenite results in increased abundance of Arsenic] co-treated with [manganese chloride results in increased abundance of the compound]] results in decreased expression of FANCA mRNA (PMID 39836092)
- [[sodium arsenite results in increased abundance of Arsenic] co-treated with [manganese chloride results in increased abundance of the compound]] results in decreased expression of FANCB mRNA (PMID 39836092)
- [manganese chloride results in increased abundance of the compound] which results in decreased expression of FANCD2 mRNA (PMID 39836092)
- [manganese chloride results in increased abundance of the compound] which results in increased expression of FANCF mRNA (PMID 39836092)
- [[sodium arsenite results in increased abundance of Arsenic] co-treated with [manganese chloride results in increased abundance of the compound]] results in increased expression of FANCF mRNA (PMID 39836092)
- [[sodium arsenite results in increased abundance of Arsenic] co-treated with [manganese chloride results in increased abundance of the compound]] results in decreased expression of FANCI mRNA (PMID 39836092)
- [[sodium arsenite results in increased abundance of Arsenic] co-treated with [manganese chloride results in increased abundance of the compound]] results in decreased expression of FANCL mRNA (PMID 39836092)
- [[sodium arsenite results in increased abundance of Arsenic] co-treated with [manganese chloride results in increased abundance of the compound]] results in decreased expression of FASN mRNA (PMID 39836092)
- [[sodium arsenite results in increased abundance of Arsenic] co-treated with [manganese chloride results in increased abundance of the compound]] results in increased expression of FASTKD3 mRNA (PMID 39836092)
- [manganese chloride results in increased abundance of the compound] which results in decreased expression of FAT1 mRNA (PMID 39836092)
- [[sodium arsenite results in increased abundance of Arsenic] co-treated with [manganese chloride results in increased abundance of the compound]] results in decreased expression of FAT1 mRNA (PMID 39836092)
- [[sodium arsenite results in increased abundance of Arsenic] co-treated with [manganese chloride results in increased abundance of the compound]] results in decreased expression of FAT4 mRNA (PMID 39836092)
- [[sodium arsenite results in increased abundance of Arsenic] co-treated with [manganese chloride results in increased abundance of the compound]] results in increased expression of FAXC mRNA (PMID 39836092)
- [manganese chloride results in increased abundance of the compound] which results in decreased expression of FBH1 mRNA (PMID 39836092)
- [[sodium arsenite results in increased abundance of Arsenic] co-treated with [manganese chloride results in increased abundance of the compound]] results in decreased expression of FBH1 mRNA (PMID 39836092)
- [manganese chloride results in increased abundance of the compound] which results in decreased expression of FBN1 mRNA (PMID 39836092)
- [[sodium arsenite results in increased abundance of Arsenic] co-treated with [manganese chloride results in increased abundance of the compound]] results in decreased expression of FBN1 mRNA (PMID 39836092)
- [[sodium arsenite results in increased abundance of Arsenic] co-treated with [manganese chloride results in increased abundance of the compound]] results in decreased expression of FBN2 mRNA (PMID 39836092)
- [manganese chloride results in increased abundance of the compound] which results in increased expression of FBXL16 mRNA (PMID 39836092)
- [manganese chloride results in increased abundance of the compound] which results in increased expression of FBXL2 mRNA (PMID 39836092)
- [[sodium arsenite results in increased abundance of Arsenic] co-treated with [manganese chloride results in increased abundance of the compound]] results in decreased expression of FBXL2 mRNA (PMID 39836092)
- [[sodium arsenite results in increased abundance of Arsenic] co-treated with [manganese chloride results in increased abundance of the compound]] results in decreased expression of FBXL4 mRNA (PMID 39836092)
- [manganese chloride results in increased abundance of the compound] which results in increased expression of FBXL5 mRNA (PMID 39836092)
- [[sodium arsenite results in increased abundance of Arsenic] co-treated with [manganese chloride results in increased abundance of the compound]] results in increased expression of FBXL5 mRNA (PMID 39836092)
- [manganese chloride results in increased abundance of the compound] which results in decreased expression of FBXO10 mRNA (PMID 39836092)
- [[sodium arsenite results in increased abundance of Arsenic] co-treated with [manganese chloride results in increased abundance of the compound]] results in increased expression of FBXO3 mRNA (PMID 39836092)
- [[sodium arsenite results in increased abundance of Arsenic] co-treated with [manganese chloride results in increased abundance of the compound]] results in increased expression of FBXO30 mRNA (PMID 39836092)
- [[sodium arsenite results in increased abundance of Arsenic] co-treated with [manganese chloride results in increased abundance of the compound]] results in decreased expression of FBXO36 mRNA (PMID 39836092)
- [manganese chloride results in increased abundance of the compound] which results in decreased expression of FBXO4 mRNA (PMID 39836092)
- [[sodium arsenite results in increased abundance of Arsenic] co-treated with [manganese chloride results in increased abundance of the compound]] results in decreased expression of FBXO4 mRNA (PMID 39836092)
- [[sodium arsenite results in increased abundance of Arsenic] co-treated with [manganese chloride results in increased abundance of the compound]] results in decreased expression of FBXO42 mRNA (PMID 39836092)
- [[sodium arsenite results in increased abundance of Arsenic] co-treated with [manganese chloride results in increased abundance of the compound]] results in increased expression of FBXO46 mRNA (PMID 39836092)
- [[sodium arsenite results in increased abundance of Arsenic] co-treated with [manganese chloride results in increased abundance of the compound]] results in decreased expression of FBXW5 mRNA (PMID 39836092)
- [manganese chloride results in increased abundance of the compound] which results in increased expression of FBXW7 mRNA (PMID 39836092)
- [manganese chloride results in increased abundance of the compound] which results in decreased expression of FDX2 mRNA (PMID 39836092)
- [[sodium arsenite results in increased abundance of Arsenic] co-treated with [manganese chloride results in increased abundance of the compound]] results in decreased expression of FDXR mRNA (PMID 39836092)
- [[sodium arsenite results in increased abundance of Arsenic] co-treated with [manganese chloride results in increased abundance of the compound]] results in decreased expression of FEN1 mRNA (PMID 39836092)
- [[sodium arsenite results in increased abundance of Arsenic] co-treated with [manganese chloride results in increased abundance of the compound]] results in increased expression of FERMT1 mRNA (PMID 39836092)
- [[sodium arsenite results in increased abundance of Arsenic] co-treated with [manganese chloride results in increased abundance of the compound]] results in increased expression of FERRY3 mRNA (PMID 39836092)
- [[sodium arsenite results in increased abundance of Arsenic] co-treated with [manganese chloride results in increased abundance of the compound]] results in increased expression of FGD4 mRNA (PMID 39836092)
- [manganese chloride results in increased abundance of the compound] which results in increased expression of FGF5 mRNA (PMID 39836092)

Compound: Manganese (MeSH D008345)
